Data on one enzyme class from the literature (BRENDA)

Carter, M.; Zhang, X.; Huang, H.; Bouvier, J.; Francisco, B.; Vetting, M.; Al-Obaidi, N.; Bonanno, J.; Ghosh, A.; Zallot, R.; Andersen, H.; Almo, S.; Gerlt, J. Functional assignment of multiple catabolic pathways for D-apiose article (2018), Nat. Chem. Biol., 14, 696-705 .
Organisms: Pectobacterium atrosepticum, Pectobacterium atrosepticum SCRI 1043
Natural substrates and products: ATP + D-apulose -> ADP + apulose 4-phosphate [Pectobacterium atrosepticum, Pectobacterium atrosepticum SCRI 1043]

Enzyme: EC 2.7.1.233: apulose kinase.
MetaCyc pathways: D-apiose degradation I
Carter 2018, Protein: aplK (Q6D5T8) [Pectobacterium atrosepticum, Pectobacterium atrosepticum SCRI 1043]
Carter 2018, Names used: D-apulose kinase [Pectobacterium atrosepticum]